# CCL24
Organism: Homo sapiens
Identifier: O00175
Protein name: C-C motif chemokine 24

Regulation collected from pathway and interaction resources:
- NR1H3 (Oxysterols receptor LXR-alpha) represses transcription of CCL24 [CytReg; PMID 18250151]

Intercellular roles and location: ecm, extracellular, ligand, secreted